Pathway figure: Aerobic exercise (AE) stimulates the synthesis of anti-inflammatory “muscle factors” such as IL-6, IL-10, and IL-1ra through skeletal muscle contraction while reducing the activity of proinflammatory factors such as TNFA
Paper: Aerobic Exercise Improves the Overall Outcome of Type 2 Diabetes Mellitus Among People With Mental Disorders. Jiaxuan He, et al. Depress Anxiety. 2024;2024(NA). PMC11918971, F7
Text mining of the figure suggests these Homo sapiens genes: TNF, BDNF, CRH, IGF1

Caption: (A) Aerobic exercise (AE) stimulates the synthesis of anti-inflammatory “muscle factors” such as IL-6, IL-10, and IL-1ra through skeletal muscle contraction while reducing the activity of proinflammatory factors such as TNF-α. (B) BDNF binds to the receptor Trk-B and activates the PI3K and ERK1/2 signaling pathways, affecting neurogenesis and synaptic transmission. BDNF interacts with IGF-1 and VEGF, both of which can stimulate the growth of endothelial cells and express NO synthase. Exercise is associated with the increase of peripheral IGF-1 levels. IGF-1 crosses the BBB, enhances synaptic plasticity and neuronal survival, and increases BDNF concentrations. (C) AE enhances neuroplasticity and neurogenesis by improving brain cognition, increasing hippocampal volume and synaptogenesis. (D) Exercise regulates intestinal flora, improves HPA axis function, reduces psychological disorders, promotes neurogenesis, and increases cortisol concentration but quickly returns to normal after exercise and benefits the health of the hypothalamic axis. BBB, blood–brain barrier; BDNF, brain-derived neurotrophic factor; IGF-1, insulin-like growth factor; VEGF, vascular endothelial growth factor
